Reaction: taurine:pyruvate aminotransferase
KEGG reaction R05652

[Equation]
Taurine + Pyruvate <=> Sulfoacetaldehyde + L-Alanine

[Compounds]
Pyruvate (C00022, C3H4O3)
L-Alanine (C00041, C3H7NO2)
Taurine (C00245, C2H7NO3S)
Sulfoacetaldehyde (C00593, C2H4O4S)

[Substrate-product pairs]
Pyruvate / L-Alanine (RC00008)
Taurine / Sulfoacetaldehyde (RC00062)

[Pathways]
Taurine and hypotaurine metabolism (map00430)
Metabolic pathways (map01100)

[Enzymes]
taurine---pyruvate aminotransferase (EC 2.6.1.77)

[Orthologs]
taurine-pyruvate aminotransferase (tpa, K03851)

[Comment]
Tpa, gb:AF269146

[Cross-references]
RHEA: 10423
